Pathway figure: Metabolic regulation of antioxidants: Highly proliferative cancer cells rely on glycolysis to meet its exceedingly high energy demands
Paper: Redox Potential of Antioxidants in Cancer Progression and Prevention. Sajan George, et al. Antioxidants (Basel). 2020 Nov;9(11):1156. PMC7699713, F2
Candidate Homo sapiens genes, from OCR of the figure and alias matching: TIGAR, G6PD, IDH1

Caption: Metabolic regulation of antioxidants: Highly proliferative cancer cells rely on glycolysis to meet its exceedingly high energy demands. Activation of Hypoxia inducible factor-1 (Hif-1) cause the suppression of Pyruvate Dehydrogenase (PDH) resulting in the opening up of glucose transporters and increase in the flux of glucose in glycolytic cycle. During hypoxia, Hif-1 switches cell gene expressions from glycolysis to production and utilization of lactates (Warburg effect). The oncometabolites, fumerate and succinate may act on Hif-1 for inducing a ‘pseudohypoxic’ response. Besides, mutations in p53 attenuate TP53-induced Glycolysis and Apoptosis Regulator (TIGAR) causing a lack of inhibition on the Glucose-6-Phosphate Dehydrogenase (G6PD) enzyme activity leading to the increase in the metabolic flux through glycolytic and Pentose Phosphate Pathway (PPP). The D-2-hydroxyglutarate (D2HG) and the L-2-hydroxyglutarate (L2HG) are enantiomers of the metabolite 2-HG arising from the mutations in the Isocitrate Dehydrogenase 1/2/3 (IDH1/2/3). Eventually, these changes may cause altered metabolic flux responsible for the initiation of neoplasms. Thick solid lines indicate strong and dotted lines indicate weak flux of metabolites. Abbreviations: HK, Hexokinase; G-6-P, Glucose-6-Phosphate; LDH, Lactic Dehydrogenase.
